MNXR99840: G1m8masn transport from endoplasmic reticulum to Golgi apparatus

Reaction: (alpha-D-Glucosyl)-(alpha-D-mannosyl)8-beta-D-mannosyl-diacetylchitobiosyl-L-asparagine (protein) [side 1] = (alpha-D-Glucosyl)-(alpha-D-mannosyl)8-beta-D-mannosyl-diacetylchitobiosyl-L-asparagine (protein) [side 2]
Mass and charge balanced. Transport between compartments.
Compounds:
- (alpha-D-Glucosyl)-(alpha-D-mannosyl)8-beta-D-mannosyl-diacetylchitobiosyl-L-asparagine (protein) (MNXM5381; biggM:g1m8masn)

The same reaction in each source database:
- BiGG G1M8MASNterg (G1m8masn transport from endoplasmic reticulum to Golgi apparatus): (alpha-D-Glucosyl)-(alpha-D-mannosyl)8-beta-D-mannosyl-diacetylchitobiosyl-L-asparagine (protein) [Golgi] = (alpha-D-Glucosyl)-(alpha-D-mannosyl)8-beta-D-mannosyl-diacetylchitobiosyl-L-asparagine (protein) [endoplasmic reticulum]
